coenzyme gamma-F420-1 (cpd24801) in ModelSEED biochemistry

formula C24H26N4O15P, charge -3, mass 644.0; SMILES C[C@H](OP(=O)([O-])OC[C@@H](O)[C@@H](O)[C@@H](O)Cn1c2nc(=O)[nH]c(=O)c-2cc2ccc(O)cc21)C(=O)N[C@@H](CCC(=O)[O-])C(=O)[O-]; InChIKey WVEYWCGUSMKKMF-LADHFWMSSA-K

Synonyms: 1-deoxy-5-O-({[(2S)-1-{[(1S)-1,3-dicarboxylatopropyl]amino}-1-oxopropan-2-yl]oxy}phosphinato)-1-(8-hydroxy-2,4-dioxo-3,4-dihydropyrimido[4,5-b]quinolin-3-id-10(4H)-yl)-D-ribitol; N-(N-{O-[1-(8-hydroxy-2,4-dioxo-2,3,4,10-tetrahydropyrimido[4,5-b]quinolin-10-yl)-1-deoxy-D-ribityl-5-phospho]-(S)-lactyl})-L-glutamate; coenzyme F420-1 tetraanion; factor gamma-F420-1; oxidized coenzyme F420-1; oxidized factor 420-1; oxidized factor F420-1

MetaCyc CPD-7607; ChEBI 59920; BiGG f420_1

Formed in:
- L-Glutamate + GTP + Coenzyme F420-0 <=> Phosphate + GDP + H+ + coenzyme gamma-F420-1 (rxn24597, EC 6.3.2.31)
Consumed in:
- L-Glutamate + GTP + coenzyme gamma-F420-1 <=> Phosphate + GDP + H+ + coenzyme F420-2 (rxn24598, EC 6.3.2.34)